Mechanism diagram related with that the PI3K/Akt signaling pathway plays an important role in NPSS-induced platelet activation
The role of PI3K/Akt signaling pathway in non-physiological shear stress-induced platelet activation. Zengsheng Chen, et al. Artif Organs. ;43(9):897-908. PMC6733652, F7

The mechanism diagram related with that the PI3K/Akt signaling pathway plays an important role in NPSS-induced platelet activation.

Text mining of the figure suggests these Homo sapiens genes: AKT1, AKT2, AKT3, PIK3CA, PIK3CB, PIK3CD, PIK3CG, PIK3R3, PIK3R4, PIK3R5, PIK3R6, PIK3R1, PIK3R2, SELE, SELL, SELP, FGA, FGB, FGG
